Pyridoxine 5'-phosphate biosynthesis in Burkholderia pseudomallei (strain K96243)

Class: Cofactor biosynthesis

Sub-pathway: pyridoxine 5'-phosphate from D-erythrose 4-phosphate
Step 5 of 5: Pyridoxine 5'-phosphate synthase, gene pdxJ (BPSL2426), UniProt Q3V7S9, EC 2.6.99.2
  3-amino-2-oxopropyl phosphate + 1-deoxy-D-xylulose 5-phosphate = pyridoxine 5'-phosphate + phosphate + 2 H2O + H(+) [RHEA:15265]
  Location: Cytoplasm
  Function: Catalyzes the complicated ring closure reaction between the two acyclic compounds 1-deoxy-D-xylulose-5-phosphate (DXP) and 3-amino-2-oxopropyl phosphate (1-amino-acetone-3-phosphate or AAP) to form pyridoxine 5'-phosphate (PNP) and inorganic phosphate.
  Evidence for the pathway: by sequence model
